B3GAT1 (Homo sapiens): relations recorded in Comparative Toxicogenomics Database
Pathway Commons computed the links between genes from records about chemicals. Many just mean that two genes share a chemical or a treatment in the cited papers.

B3GAT1 has its expression controlled by NOG [PMID 27188386].
B3GAT1 is affected by 2-palmitoylglycerol [PMID 37199045]; 4,4'-sulfonyldiphenol [PMID 31601247]; 5-aza-2'-deoxycytidine [PMID 23300844]; CGP 52608 [PMID 28238834]; Zinc deficiency [PMID 18356318]; aflatoxin B1 [PMID 22100608]; all-trans-retinoic acid [PMID 21934132]; benzo[a]pyrene [PMID 27901495]; benzo[e]pyrene [PMID 30157460]; bis(2-ethylhexyl) phthalate [PMID 31163220]; bisphenol A [PMID 31601247]; cisplatin [PMID 23300844]; deguelin [PMID 33512557]; dorsomorphin [PMID 27188386]; fulvestrant [PMID 31601247]; methapyrilene [PMID 30157460]; nickel sulfate [PMID 16780908]; phenylmercury acetate [PMID 26272509, 27188386]; trichostatin A [PMID 24935251]; valproic acid [PMID 29154799].
B3GAT1 is in a complex with RORA.